Organism: Homo sapiens
Location: Nucleus
General function: Involved in protein binding
Specific function: May function as a housekeeping DNA-binding protein that regulates the expression of specific genes. Has been shown to bind to the promoters of adenovirus major late protein and cyclin D1 and activate transcription. Also has potent growth arrest activity, probably through inhibition of cell cycle progression. Required for early embryonic development during gastrulation
Domains: zf-C2H2 (PF00096), BTB (PF00651)

Associated metabolites
Zinc; Cyclin D1

Gene Ontology
Component: intracellular; cell part
Function: cation binding; nucleic acid binding; protein binding; zinc ion binding; transition metal ion binding; binding; metal ion binding; ion binding

References
PMID 15489334, PMID 16710414, PMID 9312026, PMID 1505991, PMID 7557990, PMID 9308237, PMID 12244100, PMID 12545156, PMID 14739298, PMID 15095404, PMID 17880999

Protein: Zinc finger and BTB domain-containing protein 17 (gene ZBTB17, UniProt Q13105, HMDBP10908, locus 1p36.13); also called Miz-1, Myc-interacting zinc finger protein 1, Zinc finger protein 151, Zinc finger protein 60